Organism: Fragaria vesca
Source: GreenCells
Tissue: leaf

Markers from single-cell data (mRNA) (1634):
- LOC101306995
- LOC101296547
- LOC101313085
- LOC101298839
- LOC101292468
- LOC101310766
- LOC101293377
- LOC101290732
- LOC101299290
- LOC101302267
- LOC101309053 (glucan 1,3-beta-glucosidase A-like)
- LOC101306590
- LOC101313090 (pleiotropic drug resistance protein 2-like)
- LOC101290830
- LOC101295221
- LOC101313138
- LOC101311965
- LOC101311604
- LOC101310319
- LOC101303198
- LOC101294727
- LOC101291089 (aspartic proteinase-like protein 2)
- LOC101303908
- LOC101296457
- LOC101303737
- LOC101304320
- LOC101315445
- LOC101301401
- LOC101307814
- LOC101308739 (galactose oxidase-like)
- LOC101292469
- LOC101310167
- LOC101308954
- LOC101300289
- LOC101313242
- LOC101309238
- LOC101303884
- LOC101313610 (beta-1,3-galactosyltransferase 7)
- LOC101312129 (cationic amino acid transporter 1-like)
- LOC101296307
- LOC101300237
- LOC101291826
- LOC101309897
- LOC101299647
- LOC101301330
- LOC101293098
- LOC101299764
- LOC101311469
- LOC101312818
- LOC101309957
- LOC101305633
- LOC101308335
- LOC101302171
- LOC101290712
- LOC101310109
- LOC101293185
- LOC101313906
- LOC101306732
- LOC101302615
- LOC101309312
- LOC101291199
- LOC101314222
- LOC101315287 (protein ZINC INDUCED FACILITATOR 1-like)
- LOC101306812
- LOC101303946 (sodium/hydrogen exchanger 2)
- LOC101299475
- LOC101312813
- LOC101299015
- LOC101307366
- LOC101293337
- LOC101297122
- LOC101297521
- LOC101308723
- LOC101291705
- LOC101311012
- LOC101295161
- LOC101304788
- LOC101306645
- LOC101296017
- LOC101295889
- LOC101300046
- LOC101306919
- LOC101315300
- LOC101293330
- LOC101309304
- LOC101303039
- LOC101302466
- LOC101297631
- LOC101304435
- LOC101294246
- LOC101302893 (protein GPR107)
- LOC101291528
- LOC101303008
- LOC101291055
- LOC101297022
- LOC101297166
- LOC101302223
- LOC101309865
- LOC101294342 (trans-cinnamate 4-monooxygenase)
- LOC101298670
- LOC105352404 (uncharacterized LOC105352404)
- LOC101309117
- LOC101298223
- LOC101296978
- LOC101305362
- LOC101291599 (RING-H2 finger protein ATL54-like)
- LOC101311557
- LOC105353064
- LOC101298931
- LOC105351359
- LOC101299894
- LOC101299133
- LOC101312612
- LOC101308042
- LOC101312187 (probable prolyl 4-hydroxylase 10)
- LOC101295405
- LOC101307491
- LOC101293586
- LOC101304822
- LOC101304660
- LOC101299400
- LOC101300842
- LOC101298404
- LOC101297789
- LOC101304478
- LOC101295049
- LOC101309107
- LOC101291202
- LOC101293273
- LOC101304187
- LOC101302012
- LOC101300557
- LOC101294178
- LOC101291903
- LOC101304128 (probable aquaporin SIP2-1)
- LOC101307237
- LOC101304705
- LOC101308851
- LOC101294882
- LOC101314864
- LOC101293773
- LOC105351471
- LOC101312432
- LOC101312841
- LOC101291183 (deacetoxyvindoline 4-hydroxylase-like)
- LOC101307483
- LOC105350386
- LOC101296570
- LOC101292947 (lysine histidine transporter-like 8)
- LOC101311976
- LOC101297835
- LOC101301864
- LOC101295534
- LOC101299545
- LOC101304326
- LOC101312556
- LOC101302213
- LOC101302805 (ABC transporter B family member 26, chloroplastic)
- LOC101303185
- LOC101294658
- LOC101308351
- LOC101298044 (endoplasmic reticulum-Golgi intermediate compartment protein 3)
- LOC101298803
- LOC105350537
- LOC101292171
- LOC101291797
- LOC101306536
- LOC101291987
- LOC101304048
- LOC101308977
- LOC101291499 (probable xyloglucan endotransglucosylase/hydrolase protein 23)
- LOC101313572
- LOC101306876
- LOC101307950
- LOC101302507
- LOC101298910
- LOC101315276
- LOC101291604
- LOC101302349
- LOC101290876
- LOC101309137
- LOC101305503 (wall-associated receptor kinase-like 1)
- LOC101310339
- LOC101315201
- LOC101297581
- LOC101303672
- LOC101303176
- LOC101297374
- LOC101306460
- LOC101297249
- LOC101297541 (protein EXORDIUM-like)
- LOC101307658
- LOC101297414
- LOC101305000
- LOC101296098
- LOC101293228
- LOC101301572
- LOC101297539
- LOC101297814
- LOC101307203
- LOC101311938
- LOC101307579
- LOC101292606
- LOC105349481
- LOC101292141
- LOC101311724
- LOC101311221
- LOC101308423
- LOC105349827
- LOC101296960
- LOC101297205
- LOC101313831
- LOC101298982
- LOC101306061
- LOC101294881
- LOC105353493
- LOC101301834
- LOC101295689
- LOC101296427
- LOC101299587
- LOC101315233
- LOC101315239
- LOC101290811
- LOC101308908
- LOC101308244
- LOC101312045
- LOC101312492 (uncharacterized LOC101312492)
- LOC101298541
- LOC101299442 (protein ECERIFERUM 3)
- LOC101307670
- LOC101302651
- LOC101302084 (probable aldo-keto reductase 1)
- LOC101291255
- LOC101310987
- LOC105351099
- LOC101309393
- LOC101290867
- LOC101299518
- LOC101297983
- LOC101305807
- LOC101302489
- LOC101314391
- LOC101312381 (CAAX prenyl protease 1 homolog)
- LOC101291803
- LOC101308957
- LOC101305144
- LOC101303611
- LOC101299572
- LOC105350805
- LOC101297181
- LOC101313094
- LOC101291624
- LOC101298787 (early light-induced protein 1, chloroplastic-like)
- LOC105351441
- LOC105351544
- LOC105351807
- LOC101310142
- LOC101305576
- LOC101307198 (probable inactive poly [ADP-ribose] polymerase SRO2)
- LOC101310607
- LOC101304592
- LOC101298497
- LOC101305064
- LOC101305329
- LOC101295400
- LOC105353185
- LOC101307015 (uncharacterized LOC101307015)
- LOC101294208
- LOC101299619 (protein ZINC INDUCED FACILITATOR-LIKE 1-like)
- LOC101304351
- LOC101311193
- LOC101294322
- LOC101291782
- LOC101303895
- LOC101310043
- LOC101312647
- LOC101312895
- LOC101292222
- LOC101313666
- LOC101304693
- LOC101299788
- LOC101308907
- LOC101304277
- LOC101294846
- LOC101293854
- LOC101313207
- LOC101307437
- LOC101300825
- LOC105352469
- LOC101312623 (ammonium transporter 1 member 1)
- LOC101294764
- LOC105350439 (uncharacterized LOC105350439)
- LOC101313241
- LOC101292094
- LOC101313621
- LOC101304907
- LOC101295389
- LOC101310533 (protein YLS9-like)
- LOC101315234
- LOC105351444
- LOC101299777
- LOC101313166
- LOC101307673
- LOC101293406
- LOC101304151 (allene oxide synthase-like)
- LOC101305833
- LOC101294598
- LOC101315062
- LOC101314061
- LOC105350176
- LOC101313781 (GTP-binding protein SAR1A-like)
- LOC101295452
- LOC101298791
- LOC101305757
- LOC101299652
- LOC101309087
- LOC101311165
- LOC101298101
- LOC101306226
- LOC101300898 (NADPH--cytochrome P450 reductase 2)
- LOC101310914
- LOC101314495
- LOC101302570
- LOC101296223
- LOC101304337
- LOC101301988
- LOC101293699
- LOC101304644
- LOC101299602
- LOC101294011
- LOC101306448 (probable magnesium transporter NIPA8)
- LOC101298163 (UDP-galactose/UDP-glucose transporter 2-like)
- LOC101303548
- LOC101295111
- LOC101291755
- LOC101304954
- LOC101295787
- LOC101314150
- LOC101310139
- LOC101297627 (miraculin-like)
- LOC101291240
- LOC101292377
- LOC101305326
- LOC101293895
- LOC101297530
- LOC101296402
- LOC101300067
- LOC101301231
- LOC101308874
- LOC101297079 (thiol protease aleurain-like)
- LOC101312525
- LOC101290922
- LOC101313412
- LOC101313542
- LOC101302992
- LOC101298492
- LOC101301617
- LOC101306214
- LOC101312719
- LOC101292838
- LOC101304671
- LOC101295232
- LOC101301974
- LOC101303001
- LOC105352032
- LOC101301022
- LOC101311562 (ureide permease 2-like)
- LOC101304484
- LOC101295419 (7-deoxyloganetin glucosyltransferase-like)
- LOC101301187
- LOC101311104
- LOC101294751
- LOC101309739
- LOC101300134
- LOC101308344
- LOC101311974
- LOC101295050
- LOC101313641
- LOC101292447
- LOC101303027
- LOC101296701
- LOC101309877
- LOC105352787
- LOC101298627
- LOC101296498
- LOC101303030
- LOC101300738
- LOC101312191
- LOC105351120
- LOC101307790
- LOC105351950
- LOC101298241
- LOC101303583
- LOC101304344
- LOC101312243
- LOC101299558
- LOC101300274
- LOC101294339 (cyclic nucleotide-gated ion channel 1-like)
- LOC101294749
- LOC101315068
- LOC101311961
- LOC101297812
- LOC101314158
- LOC101304470
- LOC101311419
- LOC101291181
- LOC101291256
- LOC101306885
- LOC101308824
- LOC101297813
- LOC101310320
- LOC101315404
- LOC101311145
- LOC101313315 (bax inhibitor 1-like)
- LOC101313092
- LOC101299532
- LOC101311091
- LOC101294377
- LOC101295765
- LOC101291619
- LOC101296121
- LOC105350192
- LOC101314882
- LOC101300431
- LOC101305049 (probable aquaporin TIP1-2)
- LOC101299960
- LOC101312200
- LOC101293075
- LOC101308128
- LOC101313492
- LOC101291549
- LOC101306859
- LOC101314430
- LOC101315108
- LOC101306297
- LOC101298284
- LOC101300728
- LOC101313329
- LOC101295899
- LOC101310028
- LOC101291888
- LOC101300403
- LOC101293282
- LOC101294357
- LOC101307392
- LOC101294536
- LOC101303910
- LOC101314786
- LOC101293079
- LOC101300712
- LOC101297805
- LOC101294828
- LOC101293885
- LOC101291608
- LOC101306557
- LOC101311143
- LOC101301615
- LOC101297765
- LOC101296521
- LOC101299393
- LOC101294056
- LOC105350033
- LOC101313946 (cytochrome P450 89A2-like)
- LOC101308300
- LOC101295180
- LOC101310103
- LOC101295987
- LOC101304202
- LOC101294196
- LOC101303660
- LOC101302120
- LOC101300931
- LOC101304511
- LOC101296438
- LOC101295079
- LOC101307883
- LOC101298412
- LOC101315027 (phosphatidylinositol:ceramide inositolphosphotransferase 3)
- LOC101290796
- LOC101305323
- LOC101305923
- LOC101294694
- LOC101291564
- LOC101306063
- LOC101312321
- LOC101299343 (chitin elicitor receptor kinase 1-like)
- LOC101295026
- LOC101293769
- LOC101311527
- LOC101308026
- LOC105352244
- LOC101296839
- LOC101314238
- LOC101310622
- LOC101302306
- LOC101303757
- LOC101302743
- LOC101290731
- LOC101301044
- LOC101293234
- LOC101314768
- LOC101296452
- LOC101292176
- LOC101297314
- LOC101314569
- LOC101302343
- LOC101306210
- LOC101305401 (ORM1-like protein 2)
- LOC101300796
- LOC101298256
- LOC101303078
- LOC101312215
- LOC101303122
- LOC101293115
- LOC101300754 (2-alkenal reductase (NADP(+)-dependent)-like)
- LOC101308709 (peroxidase 73)
- LOC101308464
- LOC105351460 (mitogen-activated protein kinase kinase kinase NPK1)
- LOC105351563
- LOC101303820
- LOC101310326
- LOC101303916
- LOC101291984
- LOC101292487
- LOC101297830
- LOC101299757
- LOC101309580
- LOC101310816
- LOC101292175 (probable protein phosphatase 2C 46)
- LOC101314052
- LOC101308504
- LOC101291006
- LOC101297897
- LOC101291379
- LOC101293901
- LOC101293723
- LOC101312168
- LOC101308797
- LOC101308248
- LOC101300602
- LOC101305763 (lysosomal beta glucosidase-like)
- LOC101302342
- LOC101302176
- LOC101313141
- LOC101300680
- LOC101297899
- LOC101291138
- LOC101296191 (transcription factor JUNGBRUNNEN 1-like)
- LOC101300989 (uncharacterized LOC101300989)
- LOC101309653
- LOC101309065
- LOC101296497
- LOC101310953
- LOC101309099
- LOC101307400
- LOC101304747
- LOC101314661
- LOC101299864
- LOC101312932
- LOC101309657
- LOC101309193 (zeaxanthin epoxidase, chloroplastic-like)
- LOC101312689
- LOC101297404
- LOC101314784
- LOC101312902
- LOC101300072
- LOC101312301
- LOC101311258
- LOC101307972
- LOC101294447
- LOC101291801 (bidirectional sugar transporter SWEET2)
- LOC101309501
- LOC105350034
- LOC101306686
- LOC101294699
- LOC101295081 (uncharacterized LOC101295081)
- LOC101307417
- LOC101307239
- LOC101301702
- LOC101294015 (uncharacterized LOC101294015)
- LOC101295154
- LOC101302295
- LOC101310971
- LOC101293467 (uncharacterized LOC101293467)
- LOC101300045 (major allergen Pru ar 1-like)
- LOC101292593 (probable protein S-acyltransferase 7)
- LOC101315136
- LOC101292942
- LOC101307223
- LOC101303983
- LOC101310347
- LOC101305184
- LOC101292533
- LOC101314456 (mitochondrial phosphate carrier protein 2, mitochondrial)
- LOC101302753
- LOC101313878
- LOC101296516
- LOC101304597
- LOC101313428
- LOC101298313
- LOC101301151
- LOC101314556
- LOC101309667 (protein RER1A)
- LOC101301030
- LOC101306503
- LOC101298594
- LOC101309480
- LOC101311505
- LOC101303311 (uncharacterized LOC101303311)
- LOC101312761
- LOC101312676
- LOC101292877
- LOC101308398
- LOC101296254
- LOC101305951
- LOC101310234
- LOC101299561
- LOC101302692 (metal transporter Nramp3)
- LOC101299082
- LOC101313462
- LOC101299114
- LOC101297016
- LOC101303273
- LOC101296895
- LOC101292256
- LOC101303412 (beta-1,3-galactosyltransferase 15)
- LOC101302472
- LOC101304979
- LOC101293190
- LOC101306802
- LOC101294919
- LOC101292343
- LOC101305347
- LOC101295517
- LOC101292984
- LOC101309248
- LOC101312746
- LOC101301874
- LOC101300900
- LOC101300421
- LOC101310248
- LOC101303106
- LOC101304704
- LOC101296203
- LOC101315277
- LOC101301532
- LOC101300946
- LOC101293771
- LOC101314350
- LOC101291493
- LOC101307604 (putative calcium-transporting ATPase 11, plasma membrane-type)
- LOC101304612
- LOC101298293
- LOC101310402
- LOC101308680
- LOC101302850 (two pore calcium channel protein 1)
- LOC101293246
- LOC101291297
- LOC101293036
- LOC101301562
- LOC105350381
- LOC101295713
- LOC101301384
- LOC101297145
- LOC101306555 (citrate synthase, mitochondrial)
- LOC101293297
- LOC101295336 (mechanosensitive ion channel protein 2, chloroplastic-like)
- LOC101302937
- LOC101307677
- LOC101309262 (transmembrane 9 superfamily member 1)
- LOC101301421
- LOC101309374
- LOC101299203
- LOC101298928
- LOC101298763
- LOC101295636
- LOC101302747
- LOC101301209
- LOC101303455
- LOC101300476
- LOC101301660
- LOC101290763
- LOC101305559
- LOC101299885
- LOC101311794
- LOC101312940
- LOC101303158
- LOC101308077
- LOC101294854
- LOC101315210 (9-cis-epoxycarotenoid dioxygenase NCED1, chloroplastic)
- LOC101299153
- LOC101293557
- LOC101312558
- LOC101299548
- LOC101297745
- LOC105351497
- LOC101300166
- LOC101305036
- LOC101297371
- LOC101306539
- LOC101307147 (putative F-box protein At1g65770)
- LOC101308224 (ATPase family AAA domain-containing protein 1)
- LOC101308181
- LOC101293026
- LOC101302889
- LOC101302624
- LOC101311068
- LOC101312957
- LOC101304055
- LOC101298036
- LOC101297437
- LOC101302610
- LOC101310561
- LOC101291920
- LOC101302141
- LOC101312801
- LOC101301128
- LOC101303274
- LOC101313552
- LOC101311161
- LOC101302103
- LOC101297453
- LOC101296178
- LOC101311467
- LOC101304443
- LOC101296486
- LOC101302583
- LOC101311593
- LOC101305507
- LOC101300250
- LOC101310235
- LOC101290970
- LOC101299125
- LOC101309729
- LOC101293922 (auxin-binding protein ABP19a-like)
- LOC101312794
- LOC101305486
- LOC101312232
- LOC101308141
- LOC101311655
- LOC101298291
- LOC101304655
- LOC101290812
- LOC101308109
- LOC101306798
- LOC101311702
- LOC101298360
- LOC101313935
- LOC101304715
- LOC101312831
- LOC101297400
- LOC101312211
- LOC101298178
- LOC101312740
- LOC101313275
- LOC101293214
- LOC101305065
- LOC101313635
- LOC101297546
- LOC105352336
- LOC101298727
- LOC101295854
- LOC101308630 (BEACH domain-containing protein lvsA)
- LOC101314466
- LOC101310973
- LOC101291907
- LOC101312169
- LOC101305761 (transmembrane protein 45B-like)
- LOC101305569
- LOC101313895
- LOC101313264
- LOC101304037
- LOC101294588
- LOC101300722
- LOC101314660
- LOC105352373
- LOC101310193
- LOC101301907 (E3 ubiquitin-protein ligase RGLG1)
- LOC101307337
- LOC101298348
- LOC101299440
- LOC101312866
- LOC101292230
- LOC101311388
- LOC101299654
- LOC101306915 (respiratory burst oxidase homolog protein D)
- LOC101292013
- LOC101297007
- LOC101301920 (ATP-dependent 6-phosphofructokinase 4, chloroplastic)
- LOC101294438
- LOC101310882 (G-type lectin S-receptor-like serine/threonine-protein kinase At4g27290)
- LOC101291848
- LOC101308421
- LOC101312307
- LOC101308541 (uncharacterized LOC101308541)
- LOC101307517 (heat stress transcription factor B-3)
- LOC105349447 (RPM1-interacting protein 4-like)
- LOC101308433 (transmembrane protein 184 homolog DDB_G0279555)
- LOC101313475 (E3 ubiquitin-protein ligase RNF8-A-like)
- LOC101294301
- LOC101312865
- LOC105352140
- LOC101304279
- LOC101309923
- LOC101302630
- LOC101314867
- LOC101292829
- LOC101294326
- LOC101292997
- LOC101296784
- LOC105350783
- LOC101305363
- LOC101296204
- LOC101298024
- LOC101306808
- LOC101301352
- LOC101309098
- LOC101296397
- LOC101304179
- LOC101294137
- LOC101295036
- LOC101308822
- LOC101308512
- LOC101302070
- LOC101308832
- LOC101308846
- LOC101300951
- LOC101303943
- LOC101293285
- LOC101304001
- LOC101302672
- LOC101294184
- LOC101292299
- LOC105350175
- LOC101293374
- LOC101291822
- LOC101293321
- LOC101297632
- LOC101297163
- LOC101296656
- LOC101301870
- LOC101299862
- LOC101313949
- LOC101296853
- LOC101303154
- LOC101314281
- LOC101313305
- LOC101292689
- LOC101300810
- LOC101310952
- LOC105351168
- LOC101301650
- LOC101296842
- LOC101313637
- LOC101313606
- LOC101310007
- LOC101292543
- LOC101309841
- LOC101298768
- LOC101297252
- LOC101304135
- LOC101314868
- LOC101294307
- LOC101303354
- LOC101311167
- LOC101306428
- LOC101303581
- LOC101298806
- LOC101297350
- LOC101307610
- LOC101294564
- LOC101313870
- LOC101312083
- LOC101303111
- LOC101294478
- LOC101299787
- LOC101302643
- LOC101305921
- LOC105350477
- LOC101298206
- LOC101291793
- LOC101306007
- LOC101300583 (ABC transporter C family member 10-like)
- LOC101293168
- LOC101293789
- LOC101304657
- LOC101308581
- LOC101313310
- LOC101294037
- LOC101296601 (protein RER1B)
- LOC101301100 (NAC transcription factor 29-like)
- LOC101290751 (vesicle transport protein GOT1B)
- LOC101293925 (polyamine oxidase 1)
- LOC101293053
- LOC101303332
- LOC101304639
- LOC101308905
- LOC101296144
- LOC101306506
- LOC101293252
- LOC101310523
- LOC101303508
- LOC101310196
- LOC101314765
- LOC101297709
- LOC101300126
- LOC101297501 (uncharacterized LOC101297501)
- LOC101295112
- LOC101295675
- LOC101297344
- LOC101299241 (probable beta-1,3-galactosyltransferase 11)
- LOC101294278
- LOC101297222
- LOC101299279
- LOC101301780
- LOC101305028
- LOC101309084
- LOC101294724
- LOC101311865
- LOC101296710
- LOC101306447
- LOC101307202
- LOC101302322
- LOC101299079 (inositol transporter 1)
- LOC101300334
- LOC101295506
- LOC101307269
- LOC101299380
- LOC101296100
- LOC101295602
- LOC101305902
- LOC101305591
- LOC101292370
- LOC101298447
- LOC101302246
- LOC101308768
- LOC101296609
- LOC101302658
- LOC101301080
- LOC101305880
- LOC101293226
- LOC101296689
- LOC105349697
- LOC101305408
- LOC101313016
- LOC101296936
- LOC101294392
- LOC101298830
- LOC101298745
- LOC105350158
- LOC101314009
- LOC101303678
- LOC101307387
- LOC101312074
- LOC101313521 (uncharacterized LOC101313521)
- LOC101304636
- LOC101302277
- LOC101308350
- LOC101307851
- LOC101309428
- LOC101315401 (uncharacterized LOC101315401)
- LOC101312963 (ABC transporter G family member 11-like)
- LOC101310637
- LOC101298058
- LOC101296126
- LOC101308168 (uncharacterized GPI-anchored protein At5g19250-like)
- LOC101299562
- LOC101294814
- LOC101298072
- LOC101299148
- LOC101297186
- LOC101299863
- LOC101304385
- LOC101304064 (stem-specific protein TSJT1-like)
- LOC101292935
- LOC101309555
- LOC101310935
- LOC101295298 (serine/threonine protein phosphatase 2A 57 kDa regulatory subunit B')
- LOC101300525
- LOC101312145 (F-box protein At1g67340)
- LOC101302321
- LOC101307012
- LOC101295234
- LOC101301483
- LOC101294030
- LOC101294772
- LOC101306592
- LOC101295301
- LOC101304873
- LOC101291430
- LOC101312799
- LOC101293375
- LOC101298701
- LOC101296876
- LOC101310238
- LOC101312420
- LOC101297963
- LOC101310586
- LOC101302403
- LOC101306356
- LOC101304422
- LOC101306370
- LOC101292241
- LOC101304508
- LOC101306162
- LOC101298654
- LOC101299191
- LOC101293103
- LOC101293015
- LOC101307777
- LOC101312909
- LOC101303974
- LOC101304799 (nudix hydrolase 19, chloroplastic)
- LOC101295125
- LOC101301929
- LOC101313753
- LOC101294521
- LOC101292354
- LOC105352858
- LOC101295063
- LOC101301004
- LOC101295082
- LOC101299671
- LOC101296800
- LOC101292991
- LOC101313349
- LOC101294200
- LOC101313707
- LOC101311741 (ELMO domain-containing protein A)
- LOC101291842
- LOC101302001 (acid phosphatase 1)
- LOC101306541
- LOC101303079
- LOC101309251
- LOC101294256
- LOC101304726
- LOC101295589
- LOC105352839
- LOC101291659
- LOC101307995 (ubiquitin carboxyl-terminal hydrolase 16)
- LOC101306371
- LOC101299444
- LOC101306621 (transmembrane 9 superfamily member 7)
- LOC101299189 (NADPH--cytochrome P450 reductase)
- LOC101309867 (probable serine/threonine-protein kinase drkD)
- LOC101305215
- LOC101307285
- LOC101307850
- LOC105352005
- LOC101298823
- LOC101299995
- LOC101298566
- LOC101309070
- LOC101311791
- LOC101295953
- LOC101298618 (bifunctional aspartate aminotransferase and glutamate/aspartate-prephenate aminotransferase)
- LOC101291086
- LOC101302008
- LOC101307789 (glutathione S-transferase U9-like)
- LOC101294739
- LOC101302334
- LOC101293919 (transmembrane 9 superfamily member 11)
- LOC101308664
- LOC101293933
- LOC101295172
- LOC101312675
- LOC101315016
- LOC101307006
- LOC101309646
- LOC101290967
- LOC101313531
- LOC101314367
- LOC101291858
- LOC101302299
- LOC101311071
- LOC101294558
- LOC101309466
- LOC101299408
- LOC101312100
- LOC101294078
- LOC101297800
- LOC101295185
- LOC101293373
- LOC101291477
- LOC101293392
- LOC101310309
- LOC101313040 (CASP-like protein 5A1)
- LOC101302587
- LOC101301597
- LOC101303722
- LOC101294592
- LOC101302547
- LOC101312692
- LOC101304965
- LOC101294522
- LOC101310215
- LOC101292913
- LOC101311549
- LOC101296115
- LOC101310663
- LOC101306475
- LOC101310831 (lanC-like protein GCL1)
- LOC101304566
- LOC101299830
- LOC101312221
- LOC101295085
- LOC101307853
- LOC101313035
- LOC101296807
- LOC101299736
- LOC101294034
- LOC101302729
- LOC101311480
- LOC101294131
- LOC101295163
- LOC101312827
- LOC101296563
- LOC101312702 (uncharacterized LOC101312702)
- LOC101307580
- LOC101306631
- LOC101303224
- LOC101313429
- LOC101312337 (signal peptide peptidase-like 3)
- LOC101300901
- LOC101306672
- LOC101308418 (21 kDa protein-like)
- LOC101305179
- LOC101298999
- LOC101295333
- LOC101303162
- LOC101313313
- LOC101291757
- LOC101314921
- LOC101302448
- LOC101294069
- LOC101308334
- LOC101295745
- LOC101292381
- LOC101292050
- LOC101303028
- LOC101290896
- LOC101303095
- LOC101294941
- LOC101296851
- LOC101295341
- LOC101314010
- LOC101311752
- LOC101305229
- LOC101305471
- LOC101299832
- LOC105352726
- LOC101299672
- LOC101309608
- LOC101303954
- LOC101299092
- LOC101294008
- LOC101298799
- LOC101293118 (cation/H(+) antiporter 20-like)
- LOC101314573
- LOC101307427
- LOC101291554
- LOC101290861
- LOC101314754
- LOC105352253
- LOC105352058
- LOC101306443
- LOC101296821
- LOC105349581
- LOC101303603
- LOC105350752
- LOC105350662
- LOC101296231
- LOC101297472
- LOC101295648
- LOC101305012
- LOC101307839
- LOC101306195
- LOC101313311
- LOC101309800
- LOC101305934
- LOC101295732
- LOC105349907
- LOC101310567
- LOC101314354
- LOC101299463
- LOC101309446 (uncharacterized LOC101309446)
- LOC101311337 (uncharacterized LOC101311337)
- LOC101313100 (nardilysin-like)
- LOC101311247
- LOC101314657 (probable trehalose-phosphate phosphatase F)
- LOC101310186
- LOC101309911
- LOC101292649
- LOC105351244
- LOC101294297
- LOC101311762
- LOC101305558
- LOC101295143 (uncharacterized LOC101295143)
- LOC101301356
- LOC101303168
- LOC101307016
- LOC101312748
- LOC101299649 (putative phytosulfokines 6)
- LOC101297770
- LOC105351043
- LOC101295563
- LOC101297566
- LOC101304113
- LOC101296071 (polyubiquitin)
- LOC101300725 (uncharacterized LOC101300725)
- LOC101296580
- LOC101311010
- LOC101304426
- LOC101299705
- LOC101291527
- LOC101300780
- LOC101308961
- LOC101301926
- LOC101299474
- LOC101300248
- LOC101295947
- LOC105349617 (PRA1 family protein F2-like)
- LOC101310846 (glutathione transferase GST 23-like)
- LOC101312258
- LOC101298777
- LOC101313427
- LOC101302164
- LOC101293327
- LOC105351806
- LOC101290756 (uncharacterized LOC101290756)
- LOC101309654
- LOC101311863
- LOC101313484
- LOC101304677
- LOC101313309
- LOC101311244
- LOC101314296
- LOC101304178
- LOC101309724
- LOC101314465
- LOC101312391
- LOC105353428
- LOC101301308
- LOC101307279
- LOC101302796
- LOC101292782
- LOC101301029
- LOC101311606
- LOC101312096
- LOC105350228
- LOC101310451
- LOC101293521
- LOC101302788
- LOC101310511
- LOC101302817
- LOC101300079
- LOC101314507
- LOC101300381
- LOC101305818
- LOC101291533
- LOC101297101
- LOC101295348
- LOC101294672
- LOC101299593
- LOC101306890
- LOC101314253
- LOC101297691 (3-ketoacyl-CoA synthase 10)
- LOC101290985
- LOC101298617
- LOC101301685 (CASP-like protein 2A1)
- LOC101307524
- LOC101304477 (ACT domain-containing protein ACR8-like)
- LOC101305301 (probable disease resistance protein At5g66900)
- LOC101308882
- LOC105351245
- LOC105351810
- LOC101302231
- LOC101294675
- LOC105350569
- LOC101302956
- LOC101293804
- LOC101291368
- LOC101296645
- LOC101310563
- LOC101296124
- LOC101315453
- LOC101303937
- LOC101297725
- LOC101299499
- LOC101295672
- LOC101295857
- LOC101295697 (ethylene-responsive transcription factor ERF109-like)
- LOC101293846 (putative cyclic nucleotide-gated ion channel 15)
- LOC101302584
- LOC101294540
- LOC101298192
- LOC101302097
- LOC101297511
- LOC101301503
- LOC101304611
- LOC101308990
- LOC101307371 (1-acylglycerol-3-phosphate O-acyltransferase-like)
- LOC101302361
- LOC101300935
- LOC101292801
- LOC101294233
- LOC101309367
- LOC101314054
- LOC101300642
- LOC101301585
- LOC101291465 (heptahelical transmembrane protein 4-like)
- LOC101307589
- LOC101291158
- LOC101301742
- LOC101311683
- LOC101291616
- LOC101312592 (NAC domain-containing protein 2)
- LOC101294426
- LOC101307344
- LOC101308923
- LOC101307662
- LOC101307982
- LOC101303599
- LOC101295757
- LOC101301075
- LOC101308999
- LOC101296107
- LOC101302781
- LOC101292161
- LOC101307266
- LOC101298845
- LOC105352542
- LOC101304719
- LOC105351813
- LOC101297078
- LOC101307087
- LOC101305749
- LOC101296357
- LOC101295883
- LOC101298249
- LOC101292804
- LOC101299783
- LOC101315377
- LOC101304842 (CBS domain-containing protein CBSX5-like)
- LOC101311287
- LOC101298869
- LOC101303044
- LOC101299686
- LOC101300124
- LOC105350972
- LOC101296447
- LOC101297942
- LOC101299522
- LOC101291767
- LOC101291069
- LOC101308727 (1-aminocyclopropane-1-carboxylate oxidase 5-like)
- LOC101310519
- LOC101300507
- LOC101297936
- LOC101295918
- LOC101298978
- LOC101299631
- LOC101303564
- LOC101312579
- LOC101294565
- LOC101302710
- LOC101305793
- LOC101292558
- LOC101303821 (probable glutathione S-transferase)
- LOC101292259
- LOC101302849
- LOC101309379
- LOC101296212
- LOC101310408
- LOC101306154
- LOC101305679
- LOC101307120
- LOC101296734
- LOC101291912
- LOC101307364
- LOC101315180
- LOC101308984
- LOC101305412
- LOC101290762
- LOC101306871
- LOC101294921
- LOC101295592
- LOC101293317
- LOC105351203
- LOC101293767
- LOC101304014
- LOC101303213
- LOC101314659
- LOC101308985
- LOC101311465
- LOC101292071
- LOC101293802
- LOC101309465
- LOC101292640
- LOC101303402
- LOC101303703
- LOC101301947
- LOC101309787
- LOC101295258
- LOC101300409
- LOC101292655 (probable cinnamyl alcohol dehydrogenase 1)
- LOC101313050
- LOC101301938 (uncharacterized LOC101301938)
- LOC101296478 (CMP-sialic acid transporter 2)
- LOC101301699
- LOC101313789 (transcription factor IIIB 90 kDa subunit-like)
- LOC101309786
- LOC101292836 (protein RALF-like 34)
- LOC105350701
- LOC101304738
- LOC101306524
- LOC101303828
- LOC101307440
- LOC101293305
- LOC101297791
- LOC101301598
- LOC101298935
- LOC101291727
- LOC101293289
- LOC101299034
- LOC101311519
- LOC101304688
- LOC101313252
- LOC101312956
- LOC101313618 (fructokinase-like 1, chloroplastic)
- LOC101292031 (probable low-specificity L-threonine aldolase 1)
- LOC101304921
- LOC101299043
- LOC101292590
- LOC101310020
- LOC101307132
- LOC101304661
- LOC101291812
- LOC101299051
- LOC101296832
- LOC101298970
- LOC101314390
- LOC101305922
- LOC101300929
- LOC101305821
- LOC101296715
- LOC101300627
- LOC101312777 (xyloglucan galactosyltransferase KATAMARI1 homolog)
- LOC101302641
- LOC101315010 (cellulose synthase A catalytic subunit 2 [UDP-forming]-like)
- LOC101304845
- LOC101302369
- LOC101310934
- LOC101299557
- LOC101303238
- LOC101315102
- LOC105351248
- LOC105350105
- LOC101300808
- LOC101309445
- LOC105351808 (uncharacterized LOC105351808)
- LOC101299994
- LOC101312264
- LOC101299398
- LOC101309630
- LOC101310876
- LOC105351395
- LOC101293642
- LOC101293199
- LOC101304061
- LOC101306064 (uncharacterized LOC101306064)
- LOC101296938
- LOC101301087
- LOC101314429
- LOC101307808 (histone H4)
- LOC101305185
- LOC101302435
- LOC105349459
- LOC101300568
- LOC101301443 (histone H1.2)
- LOC101311201
- LOC101311243
- LOC101296999
- LOC101304869
- LOC101308064
- LOC101301811
- LOC101297378
- LOC101300841
- LOC101293027
- LOC101307568
- LOC101308133 (nicastrin)
- LOC101301043
- LOC101293781
- LOC101312469
- LOC101295314
- LOC101313777
- LOC105349297
- LOC101314579
- LOC101299513
- LOC101294795
- LOC101294482
- LOC101294833
- LOC101298041
- LOC101303933
- LOC101305228
- LOC101303555
- LOC101300983
- LOC101291105
- LOC101308647
- LOC101303468
- LOC101296453
- LOC101302498
- LOC101308179
- LOC101313982
- LOC101308214
- LOC101296891 (uncharacterized LOC101296891)
- LOC101300663
- LOC101312234
- LOC101309420
- LOC101314813 (ethylene-responsive transcription factor ERF071)
- LOC101305919
- LOC101303004
- LOC101296854
- LOC101309511
- LOC101302836
- LOC101293266
- LOC101311801
- LOC101304350
- LOC101295712
- LOC101299301
- LOC101298705
- LOC101311917
- LOC101299575
- LOC101300094
- LOC101310058
- LOC101303751
- LOC101300822
- LOC101302387
- LOC101304216
- LOC101291378 (dehydration-responsive element-binding protein 2A-like)
- LOC101307631
- LOC101306925
- LOC101296033
- LOC101297708
- LOC101293077
- LOC101302677 (protein IQ-DOMAIN 1)
- LOC101305432
- LOC101310897
- LOC101298980
- LOC101312550
- LOC101310255
- LOC105351361
- LOC101294105
- LOC101295986
- LOC101302981
- LOC101312253
- LOC101300226
- LOC105352906 (uncharacterized LOC105352906)
- LOC101307149
- LOC101298826
- LOC101311147
- LOC101307485
- LOC101308652 (mitogen-activated protein kinase homolog NTF6)
- LOC105349268
- LOC101311438
- LOC101300367
- LOC101300824
- LOC101311067 (endoglucanase 10-like)
- LOC101293519
- LOC101292980
- LOC101292369
- LOC101309901
- LOC101314603
- LOC101299564
- LOC101296705
- LOC101301524
- LOC101303868 (extra-large guanine nucleotide-binding protein 1-like)
- LOC101295498
- LOC101310836
- LOC101292012
- LOC105352139
- LOC101308091
- LOC101293738
- LOC101309452
- LOC101310127
- LOC101314580
- LOC101291600
- LOC101299938
- LOC101301243
- LOC101291765
- LOC101294385
- LOC101301679
- LOC101305088
- LOC101294186 (probable protein S-acyltransferase 16)
- LOC101305018
- LOC101296424
- LOC101298194
- LOC101308629
- LOC101308493
- LOC101304846
- LOC101295776 (V-type proton ATPase subunit c''2)
- LOC101291934
- LOC101292787
- LOC101304032
- LOC101300297
- LOC105353312 (probable gluconokinase)
- LOC101314051 (peroxisome biogenesis factor 10-like)
- LOC101314532
- LOC101293175
- LOC101295229
- LOC101304219
- LOC101307240
- LOC101310433 (UDP-glucose flavonoid 3-O-glucosyltransferase 6)
- LOC101306442
- LOC101293275
- LOC101291335
- LOC101298060
- LOC101294689
- LOC101302434 (ABC transporter A family member 2-like)
- LOC101310113
- LOC101297925
- LOC101304013
- LOC101300336 (inorganic pyrophosphatase 1-like)
- LOC101312926
- LOC101302916
- LOC101307581
- LOC101296143
- LOC101304074
- LOC101314695 (uncharacterized LOC101314695)
- LOC101305747
- LOC101304804
- LOC101296420
- LOC101312817
- LOC101299909

Cell type: Hydathode cells, leaf
